# MFS transporter, PCFT/HCP family, solute carrier family 46 (folate transporter), member 1
KEGG ortholog K14613
Symbol: SLC46A1

## Pathways
Antifolate resistance (map01523)
Vitamin digestion and absorption (map04977)
Mineral absorption (map04978)
Folate transport and metabolism (map04981)
Prostate cancer (map05215)

## Diseases
Hereditary folate malabsorption (H01252)

## Functional classification
KEGG Orthology (KO) > Brite Hierarchies > Protein families: signaling and cellular processes > Transporters
Transporters > Solute carrier family (SLC) > SLC46: Folate transporter
Transporters > Major facilitator superfamily (MFS) > Organic acid transporters > Proton coupled folate transporter/heme carrier protein (PCFT/HCP) family

## Genes in model organisms
Homo sapiens (human): SLC46A1
Mus musculus (house mouse): Slc46a1
Drosophila melanogaster (fruit fly): CG30344, CG30345
Rattus norvegicus (rat): Slc46a1
Danio rerio (zebrafish): zgc:174356, slc46a1

## Cross-references
GO: 0008517 0015232
TC: 2.A.1.50.1 2.A.1.50.4

## References
Qiu A et al. Identification of an intestinal folate transporter and the molecular basis for hereditary folate malabsorption. Cell 127:917-28 (2006) doi:10.1016/j.cell.2006.09.041
Nakai Y et al. Functional characterization of human proton-coupled folate transporter/heme carrier protein 1 heterologously expressed in mammalian cells as a folate transporter. J Pharmacol Exp Ther 322:469-76 (2007) doi:10.1124/jpet.107.122606
